Caption: The lung infection by severe acute respiratory syndrome coronavirus 2 (SARS‐CoV‐2), followed by autophagy pathway. Entry of SARS‐CoV‐2 into the lung cells is mainly mediated by the angiotensin‐converting enzyme 2 (ACE2) receptor, meanwhile the autophagy has also been implicated in the viral replication in the cells, a process partly related to the formation of a double‐membrane vesicle in the lung cells
Paper: The role of autophagy in controlling SARS‐CoV‐2 infection: An overview on virophagy‐mediated molecular drug targets. Saman Sargazi, et al. Cell Biol Int. 2021 Apr 23 ;45(8):1599-1612. PMC8251464, F1
Pathway figure: Autophagy in controlling SARS‐CoV‐2 infection: An overview on virophagy‐mediated molecular drug targets
